iCstr1115FB23 (BioModels MODEL2304270002): Folate biosynthesis
Organism: Corynebacterium striatum
10 reactions and 13 genes.

1. 4-amino-4-deoxychorismate synthase, EC 2.6.1.85
   Chorismate + L-Glutamine => 4-amino-4-deoxychorismate + L-Glutamate  (default)
   Genes: I6I72_RS02170

2. 4-aminobenzoate synthase, EC 4.1.3.38
   4-amino-4-deoxychorismate => 4-Aminobenzoate + H+ + Pyruvate  (default)
   Genes: I6I72_RS09590 or mltG

3. Dihydropteroate synthase, EC 2.5.1.15
   4-Aminobenzoate + 6-hydroxymethyl-dihydropterin pyrophosphate => Dihydropteroate + Diphosphate  (default)
   Genes: folP or folP

4. Dihydrofolate synthase, EC 6.3.2.12, 6.3.2.17
   ATP + Dihydropteroate + L-Glutamate => ADP + 7,8-Dihydrofolate + H+ + Phosphate  (default)
   Genes: folC

5. Dihydrofolate reductase, EC 1.5.1.3
   7,8-Dihydrofolate + H+ + NADPH <=> NADP+ + 5,6,7,8-Tetrahydrofolate  (default)

6. Dihydroneopterin triphosphate pyrophosphatase, EC 3.6.1.67
   2-Amino-4-hydroxy-6-(erythro-1,2,3-trihydroxypropyl)dihydropteridine triphosphate + H2O => Dihydroneopterin monophosphate + H+ + Diphosphate  (default)
   Genes: I6I72_RS08785 or I6I72_RS11320 or I6I72_RS00300 or I6I72_RS01720

7. Dihydroneopterin monophosphate dephosphorylase, EC 3.6.1.-
   Dihydroneopterin monophosphate + H2O => Dihydroneopterin + Phosphate  (default)
   Genes: I6I72_RS00300 or I6I72_RS08485

8. Dihydroneopterin aldolase reversible, EC 4.1.2.25
   Dihydroneopterin <=> 6-hydroxymethyl dihydropterin + Glycolaldehyde  (default)
   Genes: folB

9. 6-hydroxymethyl-dihydropterin pyrophosphokinase, EC 2.7.6.3
   6-hydroxymethyl dihydropterin + ATP => 6-hydroxymethyl-dihydropterin pyrophosphate + AMP + H+  (default)
   Genes: folK

10. GTP cyclohydrolase II (25drapp), EC 3.5.4.25
   GTP + 3 H2O => 2,5-Diamino-6-(ribosylamino)-4-(3H)-pyrimidinone 5'-phosphate + Formate + 2 H+ + Diphosphate  (default)
   Genes: I6I72_RS00760

Genes: I6I72_RS09590, mltG, I6I72_RS02170, folC, folB, folP, I6I72_RS00300, I6I72_RS08485, I6I72_RS08785, I6I72_RS11320, I6I72_RS01720, I6I72_RS00760, folK